Rps24 (MGI:MGI:98147)
GO-CAM causal activity model. Organism: Mus musculus.

Annotated activities:
- Rps24 acts causally upstream of or within translation [sequence orthology: PMID 1840675]
- Rps24 has structural constituent of ribosome [sequence orthology: PMID 1840675]
Other statements:
- Rps24 (part of cytosolic small ribosomal subunit) [sequence orthology: PMID 1840675]